Signaling by Desert hedgehog
Organism: Homo sapiens
Source: CellPhoneDB v5

Ligand -> receptor pairs (+ joins subunits):
- DHH -> PTCH1+BOC (ligand-receptor)
- DHH -> PTCH1+CDON (ligand-receptor)
- DHH -> PTCH1+GAS1 (ligand-receptor)
- DHH -> HHIP (ligand-ligand; inhibitory; PMID 10050855, 19561611)

Ligand-side genes: DHH (Desert hedgehog protein)
Receptor genes: BOC (Brother of CDO); CDON (Cell adhesion molecule-related/down-regulated by oncogenes); GAS1 (Growth arrest-specific protein 1); HHIP (Hedgehog-interacting protein); PTCH1 (Protein patched homolog 1)